Socs6 (MGI:MGI:1924885)
GO-CAM causal activity model. Organism: Mus musculus.

Annotated activities:
- Socs6 acts causally upstream of or within proteasomal protein catabolic process [GO_REF:0000008]
- Socs6 acts causally upstream of or within negative regulation of T cell activation [PMID 20007709]
- Socs6 acts causally upstream of or within regulation of growth [PMID 12052866]
- Socs6 acts causally upstream of or within not intracellular glucose homeostasis [PMID 12052866]
- Socs6 has protein binding; input Pik3r1 [PMID 12052866]
- Socs6 has protein binding; input Pik3r2 [PMID 12052866]
- Socs6 has protein binding; input Irs4 [PMID 12052866]
- Socs6 has protein binding; input Lck [PMID 20007709]
Other statements:
- Socs6 (located in immunological synapse) [GO_REF:0000008]